# Rho guanine nucleotide exchange factor 7 (ARHGEF7, UniProt Q14155)

Organism: Homo sapiens

## Reactions it takes part in
Rho guanine nucleotide exchange factor 7 => Rho guanine nucleotide exchange factor 7 with phosphate; catalysed by cAMP-dependent protein kinase catalytic subunit beta

## Function
Acts as a RAC1 guanine nucleotide exchange factor (GEF) and can induce membrane ruffling. May function as a positive regulator of apoptosis. May function in cell migration